Poly-gamma-D-glutamate (cpd12759) in ModelSEED biochemistry

formula C5H7NO3R2, charge 0, mass 131.0

KEGG C05723; BiGG polglu

Formed in:
- L-Glutamate <=> Poly-gamma-D-glutamate (rxn05793)
- H+ + THF-L-glutamate <=> Tetrahydrofolate + Poly-gamma-D-glutamate (rxn31251, EC 3.4.19.9)